Equation: 4-hydroxybenzoate + NADH + O2 + H(+) = 3,4-dihydroxybenzoate + NAD(+) + H2O
Left side:
- 4-hydroxybenzoate: CHEBI:17879; formula C7H5O3, charge -1; SMILES O=C([O-])c1ccc(O)cc1
- NADH [NADH(2−)]: CHEBI:57945; formula C21H27N7O14P2, charge -2; SMILES NC(=O)C1=CN([C@@H]2O[C@H](COP(=O)([O-])OP(=O)([O-])OC[C@H]3O[C@@H](n4cnc5c(N)ncnc54)[C@H](O)[C@@H]3O)[C@@H](O)[C@H]2O)C=CC1
- O2 [dioxygen]: CHEBI:15379; formula O2, charge 0; SMILES O=O
- H(+) [hydron]: CHEBI:15378; formula H, charge 1; SMILES [H+]
Right side:
- 3,4-dihydroxybenzoate: CHEBI:36241; formula C7H5O4, charge -1; SMILES O=C([O-])c1ccc(O)c(O)c1
- NAD(+) [NAD(1−)]: CHEBI:57540; formula C21H26N7O14P2, charge -1; SMILES NC(=O)c1ccc[n+]([C@@H]2O[C@H](COP(=O)([O-])OP(=O)([O-])OC[C@H]3O[C@@H](n4cnc5c(N)ncnc54)[C@H](O)[C@@H]3O)[C@@H](O)[C@H]2O)c1
- H2O [water]: CHEBI:15377; formula H2O, charge 0; SMILES O
Reaction SMILES (left to right): O=C([O-])C1=CC=C(O)C=C1.NC(=O)C1=CN([C@@H]2O[C@H](COP(=O)([O-])OP(=O)([O-])OC[C@H]3O[C@@H](N4C=NC5=C4N=CN=C5N)[C@H](O)[C@@H]3O)[C@@H](O)[C@H]2O)C=CC1.O=O.[H+]>>O=C([O-])C1=CC(O)=C(O)C=C1.NC(=O)C1=CC=C[N+]([C@@H]2O[C@H](COP(=O)([O-])OP(=O)([O-])OC[C@H]3O[C@@H](N4C=NC5=C4N=CN=C5N)[C@H](O)[C@@H]3O)[C@@H](O)[C@H]2O)=C1.[H]O[H]
Status: approved, chemically balanced.

Enzymes curated in Swiss-Prot (3 proteins, 3 organisms):
- Aspergillus niger (strain ATCC MYA-4892 / CBS 513.88 / FGSC A1513): phhA (A2QGH7; physiological direction left-to-right; experimental)
- Paenibacillus sp: praI (C4TP09; experimental; PMID:19717587, PMID:34982998)
- Aspergillus nidulans (strain FGSC A4 / ATCC 38163 / CBS 112.46 / NRRL 194 / M139) (Emericella nidulans): ANIA_10952 (C8VBV0; physiological direction left-to-right; curator inference; PMID:25479309)

Literature: PMID:19717587

Enzyme classification: EC 1.14.13.33, 4-hydroxybenzoate 3-monooxygenase [NAD(P)H]
Gene Ontology function: GO:0106355 4-hydroxybenzoate 3-monooxygenase (NADH) activity
Cross-references: MetaCyc 1.14.13.33-RXN; KEGG R01296
Rhea entry RHEA:19473.
